Relations of Homo sapiens PCDHGA5 in Comparative Toxicogenomics Database, through Pathway Commons
Pathway Commons computed the links between genes from records about chemicals. Many just mean that two genes share a chemical or a treatment in the cited papers.

PCDHGA5 is affected by Arsenic [PMID 24525453]; CGP 52608 [PMID 28238834]; aflatoxin B1 [PMID 27153756]; amosite asbestos [PMID 29626692]; benzo[a]pyrene [PMID 27901495]; calcitriol [PMID 21592394]; crocidolite asbestos [PMID 29626692]; doxorubicin [PMID 29803840]; testosterone [PMID 21592394]; valproic acid [PMID 29154799].
PCDHGA5 is in a complex with RORA.